Drug: Nagrestipen (USAN/INN)
KEGG drug D05109

Properties:
* Formula: C338H516N88O108S4
* Exact mass: 7663.6473
* Mol weight: 7668.51
* Type: Peptide
* Sequence: SLAADTPTAC CFSYTSRQIP QNFIAAYFET SSQCSKPGVI FLTKRSRQVC ADPSEEWVQK YVSDLELSA (Disulfide bridge: 10-34, 11-50)

Efficacy:
* Hematopoietic inhibitor

Cross-references:
* CAS: 166089-33-4
* PubChem: 47206834
